Metabolism of sphingolipids
Ceramide-Induced Apoptosis in Renal Tubular Cells: A Role of Mitochondria and Sphingosine-1-Phoshate. Norishi Ueda. Int J Mol Sci. 2015 Mar;16(3):5076-5124. PMC4394466, F1

Metabolism of sphingolipids. Ceramide can be generated by three major pathways: (1) the de novo synthesis pathway, which occurs in the endoplasmic reticulum; (2) hydrolysis of sphingomyelin; and (3) the salvage pathway, which occurs in acidic compartment of the late endosomes/lysosomes. A-CDase, acid ceramidase; A-SMase, acid sphingomyelinase; CerSs, ceramide synthases; CK, ceramide kinase; C1P, ceramide-1-phosphate; C1PP, C1P phosphatase; DES, dihydroceramide desaturase; KDS, 3-keto-dihydrosphingosine reductase; SMases, sphingomyelinases; SMSs, sphingomyelin synthases; SphKs, sphingosine kinases; S1P, sphingosine-1-phosphate; SPP, S1P phosphatase; SPT, serine palmitoyl transferase.
